# SOX9-TRAP complex

Organism: Homo sapiens
Source: CORUM
Purification: molecular sieving
Reference: PMID 12136106

Subunits (12):
- MED25 (mediator complex subunit 25): Mediator of RNA polymerase II transcription subunit 25
- THRAP3 (thyroid hormone receptor associated protein 3): Thyroid hormone receptor-associated protein 3
- MED1 (mediator complex subunit 1): Mediator of RNA polymerase II transcription subunit 1
- MED14 (mediator complex subunit 14): Mediator of RNA polymerase II transcription subunit 14
- MED17 (mediator complex subunit 17): Mediator of RNA polymerase II transcription subunit 17
- MED6 (mediator complex subunit 6): Mediator of RNA polymerase II transcription subunit 6
- MED12 (mediator complex subunit 12): Mediator of RNA polymerase II transcription subunit 12
- SOX9 (SRY-box transcription factor 9): Transcription factor SOX-9
- MED13 (mediator complex subunit 13): Mediator of RNA polymerase II transcription subunit 13
- CCNC (cyclin C): Cyclin-C
- MED16 (mediator complex subunit 16): Mediator of RNA polymerase II transcription subunit 16
- MED24 (mediator complex subunit 24): Mediator of RNA polymerase II transcription subunit 24

Functions: regulation of DNA-templated transcription
